Control of microRNA Biogenesis by TGFB Signaling Pathway ----a novel role of Smads in the nucleus
Control of microRNA Biogenesis by TGFβ Signaling Pathway ----a novel role of Smads in the nucleus. Akiko Hata, et al. Cytokine Growth Factor Rev. ;20(5-6):517-521. PMC2787811, F1

Transcription by RNA pol II leads to capped and polyadenylated pri-miRNAs which are processed by Drosha in the nucleus to generate pre-miRNAs. After translocation to the cytoplasm by exportin 5, pre-miRNAs are processed by Dicer to form the mature miRNA/miRNA* duplex. Following processing, miRNAs are assembled into the RISC complex. Only one strand of the duplex is stably associated with the RISC complex. The mature miRNA directs repression of mRNA containing partially complementary miRNA binding sites within the 3′UTR.

Possible Homo sapiens genes, matched automatically to the figure's text: ATP6AP1, DROSHA, SCPEP1, DICER1
